Pathway figure: Working model of the interference of BPS with the EGFR pathway
Paper: Bisphenol S and Epidermal Growth Factor Receptor Signaling in Human Placental Cytotrophoblasts. Elvis Ticiani, et al. Environ Health Perspect. 2021 Feb;129(2):027005. PMC7894408, F9
Automatic matches of the figure's words to Homo sapiens gene names (unchecked): EGF, HRAS, KRAS, NRAS, ARAF, BRAF, RAF1, MAP2K1, MAP2K2, MAPK3, MAPK1

Caption: Working model of the interference of BPS with the EGFR pathway. (A, Step 1) Upon EGF binding to EGFR on domains I and III, (Step 2) EGFR autophosphorylates the tyrosine kinase domain, and (Step 3) recruits proteins at the intracellular portion of the receptors to enable EGFR/EGF endocytosis. The internalized EGFR can be sorted both for recycling and for lysosomal degradation. (Step 4) Activation of EGFR pathway induces cell fusion in human cytotrophoblasts. (B) In the presence of BPS, EGF is blocked from binding to EGFR, blocking EGFR phosphorylation and pathway activation. Note: BPS, bisphenol S; EGF, epidermal growth factor; EGFR, EGF receptor; ERK, extracellular signal-regulated kinase; MEK, mitogen-activated protein kinase; RAF, rapidly accelerated fibrosarcoma kinase; RAS, rat sarcoma signaling molecule.
